A drug

Properties:
* Formula: C17H18N4O3S
* Exact mass: 358.1100
* Mol weight: 358.42

Efficacy:
* Antiviral

The drug described above: Enviroxime (USAN/INN)
KEGG drug D04012

Cross-references:
* CAS: 72301-79-2
* PubChem: 47205986
* LigandBox: D04012
* NIKKAJI: J18.804B
